Reaction catalysed:
- glutathionylspermidine + H2O = spermidine + glutathione
Rhea reactions: glutathionylspermidine + H2O = spermidine + glutathione (RHEA:17173)
Pathways recorded on its proteins:
- Sulfur metabolism; glutathione metabolism (2)
- Amine and polyamine metabolism; spermidine metabolism (2)

Swiss-Prot proteins (2 in 2 organisms):
- Escherichia coli (strain K12): gss (P0AES0)
- Shigella flexneri: gss (P0AES1)

This is EC 3.5.1.78, glutathionylspermidine amidase.
Other names: glutathionylspermidine amidohydrolase (spermidine-forming); GSP amidase
Class: Hydrolases (EC 3.-.-.-) > Acting on carbon-nitrogen bonds, other than peptide bonds (EC 3.5.-.-) > In linear amides (EC 3.5.1.-)
Comments:
- Transforms glutathionylspermidine into glutathione and spermidine.
- The enzyme from Escherichia coli is bifunctional and also catalyzes the reaction of EC 6.3.1.8, resulting in a net hydrolysis of ATP.
